Caption: 13C-labelling pattern observed in saquayamycin B (2) and the putative biosynthetic pathway of the saquayamycins emphasizing the role of a proposed SqnG2/SqnG1 complex.
Paper: A Putative Glycosyltransferase Complex is Responsible for the Sugar Diversity of Saquayamycins Isolated from Streptomyces sp. KY 40-1. Shaimaa M. Salem, et al. ACS Chem Biol. ;12(10):2529-2534. PMC5886728, S1
Pathway figure: 13C-labelling pattern observed in saquayamycin B (2) and the putative biosynthetic pathway of the saquayamycins emphasizing the role of a proposed SqnG2/SqnG1 complex
